Pathway figure: Endoplasmic reticulum (ER) stress signaling
Paper: Proteostasis During Cerebral Ischemia. Audrey M. Thiebaut, et al. Front Neurosci. 2019;13:637. PMC6594416, F3
Text mining of the figure suggests these Homo sapiens genes: ATF6, EIF2A, TRAF2, ATF4

Caption: Endoplasmic reticulum (ER) stress signaling. Under physiological conditions, the Glucose Related Protein 78 (GRP78) binds to the three ER transmembrane sensors; protein kinase RNA-like ER kinase (PERK), inositol-requiring kinase 1α (IRE1α) and activating transcription factor 6 (ATF6), and maintains them inactive. Ischemic stroke induces ER stress, leading to the activation of the UPR. Under stress conditions, GRP78 dissociates from the ER sensors to bind to misfolded proteins, allowing the trans-autophosphorylation of PERK. P-PERK phosphorylates the eukaryotic translation initiation factor 2α (eIF2α), which decreases the global protein translation. Paradoxically, P-eIF2α allows the transcription of activating transcription factor 4 (ATF4), CCAT/enhancer binding protein homologous protein (CHOP). Both P-eIF2α and CHOP can activate the translation of growth arrest and DNA damage inducible gene/protein 34 (GADD34). The latter creates a feedback mechanism by dephosphorylating eiF2α. PERK is associated to apoptosis, autophagy and redox control. IRE1α dimerizes and trans-autophosphorylates, to splice the unspliced mRNA XBP1 (uXBP1) into spliced XBP1 (sXBP1). IRE1α activates c-jun-N-terminal-inhibiting kinase (JIK) and allows the recruitment of TNF receptor-associated factor 2 (TRAF2), leading to the activation of nuclear factor κ-B (NFκ-B), caspase 12 and c-jun-N-terminal kinase (JNK) pathway. IRE1α activates Regulated IRE1-Dependent Decay (RIDD) leading to the degradation of selected mRNAs. IRE1α is also involved in apoptosis, ER-associated degradation (ERAD) and lipid synthesis. The activation of ATF6 is dependent of its cleavage by S1P and S2P endopeptidases in the Golgi apparatus. Cleaved ATF6 induces the transcription of GRP78, nitric oxide synthase (NOS) and CHOP. Moreover, cleaved ATF6 controls ERAD, apoptosis and protein folding.
